# Atkinsviridae coat protein
KEGG ortholog K27003

## Functional classification
* KEGG Orthology (KO) > Not Included in Pathway or Brite > Unclassified: genetic information processing > Viral proteins
